HLTF (helicase like transcription factor)
Homo sapiens, TRRUST v2

Content: regulatory links found by sentence-based text mining and checked by hand

Activated targets (1):
- OCA2 (OCA2 melanosomal transmembrane protein): PMID 22234890

Targets, direction not stated (1):
- HERC2 (HECT and RLD domain containing E3 ubiquitin protein ligase 2): PMID 22234890
